Organism: Geobacter sulfurreducens (strain ATCC 51573 / DSM 12127 / PCA)

Sub-pathway: L-seryl-tRNA(Sec) from L-serine and tRNA(Sec)
Step 1 of 1: Serine--tRNA ligase, gene serS (GSU0037), UniProt Q74H55, EC 6.1.1.11
  tRNA(Ser) + L-serine + ATP = L-seryl-tRNA(Ser) + AMP + diphosphate + H(+) [RHEA:12292]
  tRNA(Sec) + L-serine + ATP = L-seryl-tRNA(Sec) + AMP + diphosphate + H(+) [RHEA:42580]
  Location: Cytoplasm
  Function: Catalyzes the attachment of serine to tRNA(Ser). Is also able to aminoacylate tRNA(Sec) with serine, to form the misacylated tRNA L-seryl-tRNA(Sec), which will be further converted into selenocysteinyl-tRNA(Sec).
  Evidence for the pathway: by sequence model

Sub-pathway: selenocysteinyl-tRNA(Sec) from L-seryl-tRNA(Sec) (bacterial route)
Step 1 of 1: L-seryl-tRNA(Sec) selenium transferase, gene selA (GSU3369), UniProt P61736, EC 2.9.1.1
  L-seryl-tRNA(Sec) + selenophosphate + H(+) = L-selenocysteinyl-tRNA(Sec) + phosphate [RHEA:22728]
  Cofactors: pyridoxal 5'-phosphate
  Location: Cytoplasm
  Function: Converts seryl-tRNA(Sec) to selenocysteinyl-tRNA(Sec) required for selenoprotein biosynthesis.
  Evidence for the pathway: by sequence model

Pathway: selenocysteinyl-tRNA(Sec) biosynthesis (aminoacyl-trna biosynthesis) in Geobacter sulfurreducens (strain ATCC 51573 / DSM 12127 / PCA).
